GMP biosynthesis in Shewanella putrefaciens (strain CN-32 / ATCC BAA-453)

Class: Purine metabolism

Sub-pathway: GMP from XMP (L-Gln route)
Step 1 of 1: GMP synthase [glutamine-hydrolyzing], gene guaA (Sputcn32_2645), UniProt A4Y8T3, EC 6.3.5.2
  XMP + L-glutamine + ATP + H2O = GMP + L-glutamate + AMP + diphosphate + 2 H(+) [RHEA:11680]
  Function: Catalyzes the synthesis of GMP from XMP.
  Evidence for the pathway: by sequence model
